A compound

Properties
- Formula: C13H15NO2
- Exact mass: 217.1103
- Mol weight: 217.26

This compound is Securinine.
KEGG compound C10614

Cross-references
- CAS: 5610-40-2
- PubChem: 12797
- ChEBI: 9079
- KNApSAcK: C00002360
- NIKKAJI: J9.556G
